# cell division control protein 12
KEGG ortholog K16948
Symbol: CDC12

Genes in model organisms
* Saccharomyces cerevisiae (budding yeast): CDC12
* Schizosaccharomyces pombe (fission yeast): spn6, spn4
